octadecenoate (cpd15269) in ModelSEED biochemistry

formula C18H33O2, charge -1, mass 281.0

BiGG ocdcea

Formed in:
- H2O + Octadecenoyl-CoA <=> CoA + 2 H+ + octadecenoate (rxn08445)
- H2O + 1-octadec-11-enoyl-sn-glycerol 3-phosphate <=> 2 H+ + Glycerol-3-phosphate + octadecenoate (rxn08802, EC 3.1.1.5)
- H2O + L-2-Lysophosphatidylethanolamine <=> H+ + Glycerophosphoethanolamine + octadecenoate (rxn08809, EC 3.1.1.5)
- H2O + 1-Acyl-sn-glycero-3-phosphoglycerol octadec-11-enoyl <=> H+ + Glycerophosphoglycerol + octadecenoate (rxn08816, EC 3.1.1.5)
- H2O + 2-octadec-11-enoyl-sn-glycerol 3-phosphate <=> 2 H+ + Glycerol-3-phosphate + octadecenoate (rxn08823, EC 3.1.1.5)
- H2O + 2-Acyl-sn-glycero-3-phosphoethanolamine octadec-11-enoyl <=> H+ + Glycerophosphoethanolamine + octadecenoate (rxn08844, EC 3.1.1.5)
- H2O + 2-Acyl-sn-glycero-3-phosphoglycerol octadec-11-enoyl <=> H+ + Glycerophosphoglycerol + octadecenoate (rxn08851, EC 3.1.1.5)
- octadecenoate [inside] <=> octadecenoate [outside] (rxn09035)
- H2O + 1,2-dioctadec-11-enoyl-sn-glycerol 3-phosphate <=> H+ + octadecenoate + 2-octadec-11-enoyl-sn-glycerol 3-phosphate (rxn09129, EC 3.1.1.32)
- H2O + phosphatidylethanolamine dioctadec-11-enoyl <=> H+ + octadecenoate + 2-Acyl-sn-glycero-3-phosphoethanolamine octadec-11-enoyl (rxn09136, EC 3.1.1.32)
- H2O + Phosphatidylglycerol dioctadec-11-enoyl <=> H+ + octadecenoate + 2-Acyl-sn-glycero-3-phosphoglycerol octadec-11-enoyl (rxn09143, EC 3.1.1.32)
- H2O + 1,2-dioctadec-11-enoyl-sn-glycerol 3-phosphate <=> H+ + octadecenoate + 1-octadec-11-enoyl-sn-glycerol 3-phosphate (rxn09150, EC 3.1.1.4)
- H2O + phosphatidylethanolamine dioctadec-11-enoyl <=> H+ + L-2-Lysophosphatidylethanolamine + octadecenoate (rxn09157, EC 3.1.1.4)
- H2O + Phosphatidylglycerol dioctadec-11-enoyl <=> H+ + octadecenoate + 1-Acyl-sn-glycero-3-phosphoglycerol octadec-11-enoyl (rxn09164, EC 3.1.1.4)
- H2O + Octadecenoyl-ACP <=> ACP + octadecenoate (rxn09455)
- 15 NADPH + Acetyl-CoA + 22 H+ + 8 Malonyl-CoA <=> 7 H2O + 15 NADP + 9 CoA + 8 CO2 + octadecenoate (rxn10030)
- H2O + Lecithin <=> H+ + 0.36 Palmitate + 0.02 Myristic acid + 0.07 hexadecenoate + 0.5 octadecenoate + 0.05 tetradecenoate + acyl-glycerophosphocholine (rxn10079)
- H2O + Phospatidylglycerol (Ecoli) <=> H+ + 0.36 Palmitate + 0.02 Myristic acid + 0.07 hexadecenoate + 0.5 octadecenoate + 0.05 tetradecenoate + acyl-glycerophosphoglycerol (rxn10080)
- H2O + Phosphatidylethanolamine (Ecoli) <=> H+ + 0.36 Palmitate + 0.02 Myristic acid + 0.07 hexadecenoate + 0.5 octadecenoate + 0.05 tetradecenoate + acyl-glycerophosphoethanolamine (rxn10081)
- H2O + acyl-glycerophosphoglycerol <=> H+ + 0.36 Palmitate + Glycerophosphoglycerol + 0.02 Myristic acid + 0.07 hexadecenoate + 0.5 octadecenoate + 0.05 tetradecenoate (rxn10082)
- H2O + acyl-glycerophosphoethanolamine <=> H+ + 0.36 Palmitate + Glycerophosphoethanolamine + 0.02 Myristic acid + 0.07 hexadecenoate + 0.5 octadecenoate + 0.05 tetradecenoate (rxn10083)
- H2O + acyl-glycerophosphocholine <=> H+ + 0.36 Palmitate + Glycerophosphocholine + 0.02 Myristic acid + 0.07 hexadecenoate + 0.5 octadecenoate + 0.05 tetradecenoate (rxn10084)
- 3 NADPH + O2 + 4 H+ + Malonyl-CoA + Palmitate <=> 3 H2O + 3 NADP + CoA + CO2 + octadecenoate (rxn10667)
- H2O + 0.01 episterol ester, yeast-specific <=> H+ + 0.02 Palmitate + 0.03 ocdca + 0.015 Myristic acid + 0.01 Episterol + 0.655 hexadecenoate + 0.01 hexacosanoate + 0.27 octadecenoate (rxn13255)
- H2O + 0.01 ergosterol-ester <=> 0.02 Palmitate + 0.03 ocdca + 0.01 Ergosterol + 0.015 Myristic acid + 0.655 hexadecenoate + 0.01 hexacosanoate + 0.27 octadecenoate (rxn13258)
- H2O + 0.01 fecosterol ester, yeast-specific <=> H+ + 0.02 Palmitate + 0.03 ocdca + 0.01 Fecosterol + 0.015 Myristic acid + 0.655 hexadecenoate + 0.01 hexacosanoate + 0.27 octadecenoate (rxn13288)
- H2O + 0.01 lanosterol ester, yeast-specific <=> H+ + 0.02 Palmitate + 0.03 ocdca + 0.01 Lanosterol + 0.015 Myristic acid + 0.655 hexadecenoate + 0.01 hexacosanoate + 0.27 octadecenoate (rxn13336)
- H2O + 0.005 1-Phosphatidyl-myo-inositol <=> 0.27 Palmitate + 0.5 sn-glycero-3-Phospho-1-inositol + 0.05 ocdca + 0.02 Decanoate + 0.06 ddca + 0.1 Myristic acid + 0.17 hexadecenoate + 0.24 octadecenoate + 0.09 octadecadienoate (n-C18:2) (rxn13381)
- H2O + 0.005 Lecithin <=> 0.27 Palmitate + 0.5 Glycerophosphocholine + 0.05 ocdca + 0.02 Decanoate + 0.06 ddca + 0.1 Myristic acid + 0.17 hexadecenoate + 0.24 octadecenoate + 0.09 octadecadienoate (n-C18:2) (rxn13382)
- H2O + 0.01 Triglyceride <=> 0.27 Palmitate + 0.05 ocdca + 0.02 Decanoate + 0.06 ddca + 0.1 Myristic acid + 0.01 1,2-Diacylglycerol, yeast-specific + 0.17 hexadecenoate + 0.24 octadecenoate + 0.09 octadecadienoate (n-C18:2) (rxn13401)
- H2O + 0.01 zymosterol ester, yeast-specific <=> H+ + 0.02 Palmitate + 0.03 ocdca + 0.01 Zymosterol + 0.015 Myristic acid + 0.655 hexadecenoate + 0.01 hexacosanoate + 0.27 octadecenoate (rxn13417)
- H2O + Phosphatidylethanolamine <=> 0.065 Palmitate + 0.01 ocdca + 0.06 fa1 + 0.065 fa11 + 0.165 fa3 + 0.075 fa6 + 0.19 hexadecenoate + 0.125 octadecenoate + acyl-glycerophosphoethanolamine + 0.035 Iso-C13:0 + 0.015 heptadecanoate (n-C17:0) + 0.125 heptadecenoate (n-C17:1) + 0.06 pentadecenoate (n-C15:1) + 0.01 pentadecanoate (n-C15:0) (rxn13738)
- H2O + Phosphatidylglycerol <=> 0.065 Palmitate + 0.01 ocdca + 0.06 fa1 + 0.065 fa11 + 0.165 fa3 + 0.075 fa6 + 0.19 hexadecenoate + 0.125 octadecenoate + acyl-glycerophosphoglycerol + 0.035 Iso-C13:0 + 0.015 heptadecanoate (n-C17:0) + 0.125 heptadecenoate (n-C17:1) + 0.06 pentadecenoate (n-C15:1) + 0.01 pentadecanoate (n-C15:0) (rxn13739)
- H2O + 0.005 Lecithin <=> H+ + 0.27 Palmitate + 0.5 Glycerophosphocholine + 0.05 ocdca + 0.02 Decanoate + 0.06 ddca + 0.1 Myristic acid + 0.17 hexadecenoate + 0.24 octadecenoate + 0.09 octadecynoate (rxn30421)
- H2O + 0.02 acyl-glycerolphosphoglycerol (S. typhimurium) <=> H+ + 0.69 Palmitate + 0.02 ocdca + Glycerophosphoglycerol + 0.13 Myristic acid + 0.04 hexadecenoate + 0.03 octadecenoate + 0.03 octadecynoate + 0.06 Octadecatetraenoic acid (n-C18:4) (rxn30489)
- H2O + 0.02 acyl-glycerophosphoethanolamine (S. typhimurium) <=> H+ + 0.69 Palmitate + Glycerophosphoethanolamine + 0.02 ocdca + 0.13 Myristic acid + 0.04 hexadecenoate + 0.03 octadecenoate + 0.03 octadecynoate + 0.06 Octadecatetraenoic acid (n-C18:4) (rxn30490)
- H+ [outside] + octadecenoate [outside] <=> H+ [inside] + octadecenoate [inside] (rxn30508)
- H2O + 0.02 Phosphatidylglycerol (S. typhimurium) <=> H+ + 0.69 Palmitate + 0.02 ocdca + 0.13 Myristic acid + 0.04 hexadecenoate + 0.03 octadecenoate + 0.03 octadecynoate + 0.02 acyl-glycerolphosphoglycerol (S. typhimurium) + 0.06 Octadecatetraenoic acid (n-C18:4) (rxn30517)
- H2O + 0.02 Phosphatidylethanolamine (S. typhimurium) <=> H+ + 0.69 Palmitate + 0.02 ocdca + 0.13 Myristic acid + 0.04 hexadecenoate + 0.03 octadecenoate + 0.03 octadecynoate + 0.02 acyl-glycerophosphoethanolamine (S. typhimurium) + 0.06 Octadecatetraenoic acid (n-C18:4) (rxn30518)
- NADH + O2 + H+ + ocdca <=> 2 H2O + NAD + octadecenoate (rxn33907, EC 1.14.99.-)
- H2O + cis-octadec-11-enoyl-[acyl-carrier protein] <=> ACP + octadecenoate (rxn34726)
- H2O + 1,2-Diacyl-sn-glycerol (1-hexadecanoyl,2-(11Z)-octadecenoyl, 16:0/18:1(11Z)) <=> H+ + octadecenoate + 1-monoacylglycerol (16:0) (rxn34869)
- H2O + 1,2-Diacyl-sn-glycerol (1,2-di-(11Z)-octadecenoyl, 18:1(11Z)/18:1(11Z)) <=> H+ + octadecenoate + 1-monoacylglycerol (18:1(11Z)) (rxn34872)
- H2O + 1,2-Diacyl-sn-glycerol (1-(9Z)-octadecenoyl,2-(11Z)-octadecenoyl, 18:1(9Z)/18:1(11Z)) <=> H+ + octadecenoate + 1-monoacylglycerol (18:1(9Z)) (rxn34874)
- H2O + 1-monoacylglycerol (18:1(11Z)) <=> H+ + Glycerol + octadecenoate (rxn34966)
- H2O + Triacylglycerol (16:0/18:1(11Z)/18:1(11Z)) <=> H+ + octadecenoate + 1,2-Diacyl-sn-glycerol (1-hexadecanoyl,2-(11Z)-octadecenoyl, 16:0/18:1(11Z)) (rxn35095)
- H2O + Triacylglycerol (16:0/18:1(9Z)/18:1(11Z)) <=> H+ + octadecenoate + 1,2-Diacyl-sn-glycerol (1-hexadecanoyl,2-(9Z)-octadecenoyl, 16:0/18:1(9Z)) (rxn35101)
- H2O + Triacylglycerol (18:0/18:1(9Z)/18:1(11Z)) <=> H+ + octadecenoate + 1,2-Diacyl-sn-glycerol (1-octadecanoyl,2-(9Z)-octadecenoyl, 18:0/18:1(9Z)) (rxn35107)
- H2O + Triacylglycerol (18:1(11Z)/18:1(11Z)/18:1(11Z)) <=> H+ + octadecenoate + 1,2-Diacyl-sn-glycerol (1,2-di-(11Z)-octadecenoyl, 18:1(11Z)/18:1(11Z)) (rxn35113)
- H2O + Triacylglycerol (18:1(11Z)/18:1(9Z)/18:1(11Z)) <=> H+ + octadecenoate + 1,2-Diacyl-sn-glycerol (1-(11Z)-octadecenoyl,2-(9Z)-octadecenoyl, 18:1(11Z)/18:1(9Z)) (rxn35119)
- H2O + Triacylglycerol (18:1(9Z)/18:1(11Z)/18:1(11Z)) <=> H+ + octadecenoate + 1,2-Diacyl-sn-glycerol (1-(9Z)-octadecenoyl,2-(11Z)-octadecenoyl, 18:1(9Z)/18:1(11Z)) (rxn35125)
- H2O + Triacylglycerol (18:1(9Z)/18:1(9Z)/18:1(11Z)) <=> H+ + octadecenoate + 1,2-Diacyl-sn-glycerol (1,2-di-(9Z)-octadecenoyl, 18:1(9Z)/18:1(9Z)) (rxn35131)
- H2O + 1-Acyl-sn-glycero-3-phosphoethanolamine (18:1(11Z)) <=> H+ + Glycerophosphoethanolamine + octadecenoate (rxn35166)
Consumed in:
- ATP + octadecenoate + 2-Acyl-sn-glycero-3-phosphoethanolamine octadec-11-enoyl <=> PPi + AMP + phosphatidylethanolamine dioctadec-11-enoyl (rxn07952, EC 2.3.1.40)
- ATP + octadecenoate + 2-Acyl-sn-glycero-3-phosphoglycerol octadec-11-enoyl <=> PPi + AMP + Phosphatidylglycerol dioctadec-11-enoyl (rxn07966, EC 2.3.1.40)
- ATP + ACP + octadecenoate <=> PPi + AMP + H+ + Octadecenoyl-ACP (rxn08018, EC 6.2.1.20)
- ATP [inside] + CoA [inside] + H+ [inside] + octadecenoate [outside] <=> PPi [inside] + AMP [inside] + Octadecenoyl-CoA [inside] (rxn08455, EC 6.2.1.3)
- ATP + CoA + H+ + octadecenoate <=> PPi + AMP + Octadecenoyl-CoA (rxn09448)
- 8 H2O + ATP + 8 NAD + 9 CoA + 7 FAD + octadecenoate <=> 8 NADH + PPi + AMP + 9 Acetyl-CoA + 8 H+ + 7 FADH2 (rxn10643)
- NADH + O2 + H+ + octadecenoate <=> 2 H2O + NAD + Octadecadienoic Acid (rxn33908, EC 1.14.99.-)
- ATP + CoA + octadecenoate <=> PPi + AMP + C (rxn33918, EC 6.2.1.3)
- ATP + ACP + octadecenoate <=> PPi + AMP + H+ + cis-octadec-11-enoyl-[acyl-carrier protein] (rxn34744)
- ATP + CoA + octadecenoate <=> PPi + AMP + (11Z)-octadecenoyl-coa (rxn34956)